NPB: pathway-derived functional interactions
Reactome functional interaction network. Organism: Homo sapiens.

NPB is functionally linked, without direction, to [same complex, shared input] GNAI1, GNAI2, GNAI3, GNAT3, GNB1, GNG2, NPBWR1, NPBWR2.
NPB is inhibited by (-) [inhibition] GPSM1, GPSM3.